EC 5.2.1.13: prolycopene isomerase (BRENDA)
Reaction: 7,9,7',9'-tetracis-lycopene = all-trans-lycopene
Class: Isomerases > cis-trans-Isomerases > cis-trans Isomerases (only sub-subclass identified to date)
Synonyms: carotene cis-trans isomerase, carotenoid isomerase, CoCRTISO1-ORa, CoCRTISO1-ORb, CoCRTISO1Y, CoCRTISO2, CoCRTISO3, CoCRTISO4, CRTISO, ZEBRA2, Zmcrtiso1
BRENDA pathways: carotenoid biosynthesis
KEGG pathways: Biosynthesis of secondary metabolites; Carotenoid biosynthesis
MetaCyc pathways: trans-lycopene biosynthesis II (oxygenic phototrophs and green sulfur bacteria)

Protein in Calendula officinalis: CoCRTISO1-ORa (G9MAL3), CoCRTISO1-ORb (G9MAL4), CoCRTISO1-Y (G9MAL5), CoCRTISO2 (G9MAL6), CoCRTISO3 (G9MAL7), CoCRTISO4 (G9MAL8) (CoCRTISO1-ORa (G9MAL3): isozyme CoCRTISO1-ORa; gene crtiso; CoCRTISO1-ORb (G9MAL4): isozyme CoCRTISO1-ORb; gene crtiso; CoCRTISO1-Y (G9MAL5): isozyme CoCRTISO1-Y; gene crtiso; CoCRTISO2 (G9MAL6): isozyme CoCRTISO2; gene crtiso; CoCRTISO3 (G9MAL7): isozyme CoCRTISO3; gene crtiso; CoCRTISO4 (G9MAL8): isozyme CoCRTISO4; gene crtiso) [Kishimoto 2012]
Natural substrates and products in Calendula officinalis: isozyme substrate specificity in different genotypes, overview [Kishimoto 2012]; isozyme substrate specificity in different genotypes, overview. Isozyme CoCRTISO1-ORa, which is expressed in orange petals, shows no activity with any of the cis-carotenoids tested. Moreover, the CoCRTISO1 genotypes of the F2 progeny obtained by crossing orange and yellow lines link closely to petal color [Kishimoto 2012]; isozyme substrate specificity in different genotypes, overview. Isozyme CoCRTISO1-ORb, which is expressed in orange petals, shows no activity with any of the cis-carotenoids tested. Moreover, the CoCRTISO1 genotypes of the F2 progeny obtained by crossing orange and yellow lines link closely to petal color [Kishimoto 2012]; isozyme substrate specificity in different genotypes, overview. Isozyme CoCRTISO1-Y, which is expressed in yellow petals, converts carotenoids from the cis-to-trans-configuration [Kishimoto 2012]
Substrates and products in Calendula officinalis: (5'Z)-gamma-carotene -> (all-E)-gamma-carotene [Kishimoto 2012]; (5'Z)-gamma-carotene -> (all-E)-gamma-carotene (no activity with the wild-type, but with mutant 1-ORa462insCHH) [Kishimoto 2012]; (5'Z)-gamma-carotene -> (all-E)-gamma-carotene (no activity with the wild-type, but with variant E450G) [Kishimoto 2012]; (5'Z)-gamma-carotene -> (all-E)-gamma-carotene (wild-type and mutants I370T and A412S) [Kishimoto 2012]; (5'Z)-rubixanthin -> (all-E)-rubixanthin (no activity with the wild-type, but with mutant 1-ORa462insCHH) [Kishimoto 2012]; (5'Z)-rubixanthin -> (all-E)-rubixanthin (no activity with the wild-type, but with variant E450G) [Kishimoto 2012]; (5'Z)-rubixanthin -> (all-E)-rubixanthin (wild-type and mutants I370T and A412S) [Kishimoto 2012]; (5Z,9Z,5'Z,9'Z)-lycopene -> (all-E)-lycopene [Kishimoto 2012]; (5Z,9Z,5'Z,9'Z)-lycopene -> (all-E)-lycopene (no activity with the wild-type, but with mutant 1-ORa462insCHH) [Kishimoto 2012]; (5Z,9Z,5'Z,9'Z)-lycopene -> (all-E)-lycopene (no activity with the wild-type, but with variant E450G) [Kishimoto 2012]; (5Z,9Z,5'Z,9'Z)-lycopene -> (all-E)-lycopene (wild-type and mutants I370T and A412S) [Kishimoto 2012]; prolycopene -> (all-E)-lycopene [Kishimoto 2012]; prolycopene -> (all-E)-lycopene (no activity with the wild-type, but with mutant 1-ORa462insCHH) [Kishimoto 2012]; prolycopene -> (all-E)-lycopene (no activity with the wild-type, but with variant E450G) [Kishimoto 2012]; prolycopene -> (all-E)-lycopene (wild-type and mutants I370T and A412S) [Kishimoto 2012]
Function in Calendula officinalis: malfunction (the orange-flowered calendula is a carotenoid isomerase (crtiso) loss-of function mutant that impairs the cis-to-trans conversion of 5-cis-carotenoids) [Kishimoto 2012]; malfunction (the orange-flowered calendula is a carotenoid isomerase (crtiso) loss-of function mutant that impairs the cis-to-trans conversion of 5-cis-carotenoids. A Gly-to-Glu amino acid substitution at position 450 in CoCRTISO1-ORb abolishes enzyme activity completely) [Kishimoto 2012]; malfunction (the orange-flowered calendula is a carotenoid isomerase (crtiso) loss-of function mutant that impairs the cis-to-trans conversion of 5-cis-carotenoids. Deletion of Cys-His-His at positions 462-464 in isozyme CoCRTISO1-ORa abolishes enzyme activity completely) [Kishimoto 2012]; residue Gly450 in isozyme CoCRTISO1-ORb is important for the enzymatic activity of the CRTISO isozyme [Kishimoto 2012]; residues Cys-His-His at positions 462-464 in isozymes CoCRTISO1-ORa are important for the enzymatic activity of the CRTISO isozyme [Kishimoto 2012]; physiological function (isozyme CoCRTISO1 is a key regulator of the accumulation of 5-cis-carotenoids in calendula petals) [Kishimoto 2012]
Source tissue in Calendula officinalis: leaf [Kishimoto 2012]; petal [Kishimoto 2012]
Variants in Calendula officinalis: A412S (site-directed mutagenesis, the mutant shows substrate specificity like the wild-type enzyme) [Kishimoto 2012]; G450E (site-directed mutagenesis, the isozyme CoCRTISO1-ORb mutant is catalytically inactive) [Kishimoto 2012]; I370T (site-directed mutagenesis, the isozyme CoCRTISO1-ORa mutant is catalytically inactive) [Kishimoto 2012]; L581P (site-directed mutagenesis, the isozyme CoCRTISO1-ORa mutant is catalytically inactive) [Kishimoto 2012]; P584L (site-directed mutagenesis, the mutant shows substrate specificity like the wild-type enzyme) [Kishimoto 2012]; S412A (site-directed mutagenesis, the isozyme CoCRTISO1-ORb mutant is catalytically inactive) [Kishimoto 2012]
Cloning in Calendula officinalis: gene CoCRTISO1-ORa, DNA and amino acid sequence determination and analysis, sequence comparisons and phylogenetic analysis, quantitative real-time PCR analysis [Kishimoto 2012]; gene CoCRTISO1-ORb, DNA and amino acid sequence determination and analysis, sequence comparisons and phylogenetic analysis, quantitative real-time PCR analysis [Kishimoto 2012]; gene CoCRTISO1-Y, DNA and amino acid sequence determination and analysis, sequence comparisons and phylogenetic analysis, quantitative real-time PCR analysis [Kishimoto 2012]; gene CoCRTISO2, DNA and amino acid sequence determination and analysis, sequence comparisons and phylogenetic analysis, quantitative real-time PCR analysis [Kishimoto 2012]; gene CoCRTISO3, DNA and amino acid sequence determination and analysis, sequence comparisons and phylogenetic analysis, quantitative real-time PCR analysis [Kishimoto 2012]; gene CoCRTISO4, DNA and amino acid sequence determination and analysis, sequence comparisons and phylogenetic analysis, quantitative real-time PCR analysis [Kishimoto 2012]
Names used in Calendula officinalis: carotenoid isomerase [Kishimoto 2012]; CoCRTISO1-ORa [Kishimoto 2012]; CoCRTISO1-ORb [Kishimoto 2012]; CoCRTISO1Y [Kishimoto 2012]; CoCRTISO2 [Kishimoto 2012]; CoCRTISO3 [Kishimoto 2012]; CoCRTISO4 [Kishimoto 2012]; CRTISO [Kishimoto 2012]

Protein in Solanum lycopersicum: studied in [Yu 2011, Isaacson 2002]
Reaction and mechanism in Solanum lycopersicum: 7,9,7',9'-tetracis-lycopene = all-trans-lycopene (the mechanism of isomerization relies on acid-base catalysis) [Yu 2011]
Substrates and products in Solanum lycopersicum: 7,9,7',9'-tetracis-lycopene -> prolycopene (product: all-trans-lycopene is the main lycopene species formed, accompanied by certain amounts of newly formed cis isomers) [Yu 2011]
Cofactors in Solanum lycopersicum: FADH2 (requires the reduced cofactor for activity. The enzyme requires anaerobic conditions for activity. Km: 0.00055 mM) [Yu 2011]; FMNH2 (can substitute for FADH2, with about 60% loss effectivity) [Yu 2011]
Activators (+) in Solanum lycopersicum: the enzyme requires anaerobic conditions for activity [Yu 2011]
Function in Solanum lycopersicum: malfunction (in the wild type, 7 days after the breaker stage, 75% of total carotenoids in ripe fruit consist of all-trans-lycopene and more than 15% are lycopene precursors (neurosporene, zeta-carotene, phytofluene, and phytoene). In fruit of the mutant tangerine3183, the major carotenoid accumulates is prolycopene, whereas lycopene precursors, mostly in the cis configuration, constitute the rest of the carotenoids) [Isaacson 2002]
Expression in Solanum lycopersicum: up-regulated (in wild-type fruit, the mRNA levels of CRTISO increases 10fold during the breaker stage of fruit ripening. Expression of CRTISO in fruit of the mutant tangerine(mic) is similar to that in the wild type) [Isaacson 2002]
Source tissue in Solanum lycopersicum: fruit (in wild-type fruit, the mRNA levels of CRTISO increase 10fold during the breaker stage of fruit ripening. Expression of CRTISO in fruit of the mutant tangerine(mic) is similar to that in the wild type) [Isaacson 2002]
pH optimum in Solanum lycopersicum: 5.8-8 (exhibits no pH-dependence in the range pH 5.8-8.0) [Yu 2011]
Cloning in Solanum lycopersicum: mutant enzyme tangerine3183 [Isaacson 2002]
Names used in Solanum lycopersicum: carotene cis-trans isomerase [Yu 2011]; CRTISO [Yu 2011, Isaacson 2002]

Protein in Zea mays: CRTISO1 (C1JFF5) [Li 2010]
Substrates and products in Zea mays: 7,9,7',9'-tetracis-lycopene -> all-trans-lycopene [Li 2010]; the enzyme can not isomerize the 15-cis double bond of 9,15,9'-tri-cis-zeta-carotene [Li 2010]
Expression in Zea mays: down-regulated (the transcript of Zmcrtiso1 increases throughout endosperm development to day 25 after pollination. Until 30 after pollination the levels decreases) [Li 2010]; up-regulated (the transcript of Zmcrtiso1 increases throughout endosperm development to day 25 after pollination. Until 30 after pollination the levels decreases) [Li 2010]
Source tissue in Zea mays: endosperm (the transcript of Zmcrtiso1 increases throughout endosperm development to day 25 after pollination. Until 30 after pollination the level decreases) [Li 2010]
Subunits in Zea mays: x * 63700, calculated from sequence [Li 2010]
Molecular weight in Zea mays: 63700 Da (x * 63700, calculated from sequence) [Li 2010]
pI in Zea mays: 8.24 (calculated from sequence) [Li 2010]
Cloning in Zea mays: expression in Escherichia coli [Li 2010]
Names used in Zea mays: carotenoid isomerase [Li 2010]; CRTISO [Li 2010]; Zmcrtiso1 (gene name, Zmcrtiso2 is non-functional) [Li 2010]

Protein in Oryza sativa Japonica Group: Q2R2A6 [Yin 2015, Liu 2018, Zhao 2014]
Function in Oryza sativa Japonica Group: physiological function (mutation in Mhz5 blocks carotenoid biosynthesis, reduces abscisic acid accumulation, and promotes ethylene production in etiolated seedlings. Mutation or overexpression of Mhz5 alters the expression of ethylene-responsive genes. The Mhz5-mediated abscisic acid pathway acts downstream of ethylene signaling to inhibit root growth) [Yin 2015]; physiological function (mutation leads to moderately increased tiller numbers, semi-dwarfism and leaf variegation. Prolycopene accumulates while all-trans-lycopene is barely detectable in the dark-grown Mit3 mutant seedlings. Content of lutein and beta-carotene and of 2'-5-epi-5-deoxystrigol is significant in the mutants) [Liu 2018]
Expression in Oryza sativa Japonica Group: up-regulated (ethylene induces Mhz5 expression, the production of neoxanthin, and abscisic acid accumulation in roots) [Yin 2015]
Localisation in Oryza sativa Japonica Group: chloroplast [Zhao 2014]
Source tissue in Oryza sativa Japonica Group: leaf (highest expression among the tissues tested. In plants carrying the Zebra leaf mutation, yellow and green striped leaves appear at the seedling stage and gradually turn pale green towards the end of the tillering stage) [Zhao 2014]; expressed in all tested tissues and organs, with the highest expression in the leaf, followed by the pod and the panicle. Lowest expression in stem and the root [Zhao 2014]; panicle (highest expression in the leaf, followed by the pod and the panicle) [Zhao 2014]; pod (highest expression in the leaf, followed by the pod and the panicle) [Zhao 2014]
Names used in Oryza sativa Japonica Group: LOC_Os11g36440 [Yin 2015, Liu 2018]; Mhz5 [Yin 2015]; Mit3 [Liu 2018]; ZEBRA LEAF 2 [Zhao 2014]

Protein in Oryza sativa: B0L964 (L. var. Nipponbare) [Chai 2011]
Function in Oryza sativa: malfunction (mutation of the ZEBRA2 gene results in the accumulation of all-trans-lycopene precursor, prolycopene (7,9,7',9'-tetracis-lycopene), in dark-grown zebra2 tissues. Light-grown zebra2 mutant exhibits the characteristic zebra phenotype and decreases level of lutein) [Chai 2011]; physiological function (ZEBRA2 is involved in photoprotection in rice) [Chai 2011]
Source tissue in Oryza sativa: leaf (ZEBRA2 is predominantly expressed in mesophyll cells of mature leaves) [Chai 2011]; mesophyll (ZEBRA2 is predominantly expressed in mesophyll cells of mature leaves) [Chai 2011]
Names used in Oryza sativa: CRTISO [Chai 2011]; ZEBRA2 [Chai 2011]

Protein in Lycium chinense: A0A140YIA2 [Li 2015]
Function in Lycium chinense: physiological function (overexpression in transgenic tobacco resultsin an increase of total carotenoids in the leaves with betaotene and lutein being the predominants) [Li 2015]
Source tissue in Lycium chinense: fruit (highest expression in maturing fruit) [Li 2015]; expressed in all tissues tested [Li 2015]
Subunits in Lycium chinense: x * 664240, calculated from sequence [Li 2015]
Names used in Lycium chinense: CRTISO [Li 2015]

References:
[Yu 2011] Yu, Q.; Ghisla, S.; Hirschberg, J.; Mann, V.; Beyer, P. Plant carotene cis-trans isomerase CRTISO: a new member of the FADred-dependent flavopreoteins catalyzing non-redox reactions (2011), J. Biol. Chem., 286, 8666-8676.
[Isaacson 2002] Isaacson, T.; Ronen, G.; Zamir, D.; Hirschberg, J. Cloning of tangerine from tomato reveals a carotenoid isomerase essential for the production of beta-carotene and xanthophylls in plants (2002), Plant Cell, 14, 333-342.
[Chai 2011] Chai, C.; Fang, J.; Liu, Y.; Tong, H.; Gong, Y.; Wang, Y.; Liu, M.;, Wang, Y.; Qian, Q.; Cheng, Z.; Chu, C. ZEBRA2, encoding a carotenoid isomerase, is involved in photoprotection in rice (2011), Plant Mol. Biol., 75, 211-221.
[Li 2010] Li, Q.; Farre, G.; Naqvi, S.; Breitenbach, J.; Sanahuja, G.; Bai, C.; Sandmann, G.; Capell, T.; Christou, P.; Zhu, C. Cloning and functional characterization of the maize carotenoid isomerase and beta-carotene hydroxylase genes and their regulation during endosperm maturation (2010), Transgenic Res., 19, 1053-1068.
[Kishimoto 2012] Kishimoto, S.; Ohmiya, A. Carotenoid isomerase is key determinant of petal color of Calendula officinalis (2012), J. Biol. Chem., 287, 276-285.
[Yin 2015] Yin, C.C.; Ma, B.; Collinge, D.P.; Pogson, B.J.; He, S.J.; Xiong, Q.; Duan, K.X.; Chen, H.; Yang, C.; Lu, X.; Wang, Y.Q.; Zhang, W.K.; Chu, C.C.; Sun, X.H.; Fang, S.; Chu, J.F.; Lu, T.G.; Chen, S.Y.; Zhang, J.S. Ethylene responses in rice roots and coleoptiles are differentially regulated by a carotenoid isomerase-mediated abscisic acid pathway (2015), Plant Cell, 27, 1061-1081 .
[Liu 2018] Liu, L.; Xie, T.; Peng, P.; Qiu, H.; Zhao, J.; Fang, J.; Patil, S.B.; Wang, Y.; Fang, S.; Chu, J.; Yuan, S.; Zhang, W.; Li, X. Mutations in the MIT3 gene encoding a caroteniod isomerase lead to increased tiller number in rice (2018), Plant Sci., 267, 1-10 .
[Zhao 2014] Zhao, J.; Fang, Y.; Kang, S.; Ruan, B.; Xu, J.; Dong, G.; Yan, M.; Hu, J.; Zeng, D.; Zhang, G.; Gao, Z.; Guo, L.; Qian, Q.; Zhu, L. Identification and characterization of a new allele for ZEBRA LEAF 2, a gene encoding carotenoid isomerase in rice (2014), South Afr. J. Bot., 95, 102-111 .
[Li 2015] Li, Z.; Ji, J.; Wang, G. Cloning and characterization of a Lycium chinense carotenoid isomerase gene enhancing carotenoid accumulation in transgenic tobacco (2015), Transact. Tianjin Univ., 21, 468-476 .